Early infantile epileptic encephalopathy with suppression bursts
Organism: Homo sapiens
Source: DisGeNet, disease

Members (12):
- ARX, CASK, CDKL5, DNM1, GNAO1, PIGP, PIGQ, PNKP, SCN2A, SIK1, SLC25A22, STXBP1